Caption: A hypothetical model of dwarfing and “hedgehog panicle” formation. S. graminicola colonization inhibits the expression of YUC enzyme and thus in the IPA pathway of auxin biosynthesis but activates the IAOx pathway regulated by amiE and nitrilase. These changes may be related to the disease-resistant response of foxtail millet. S. graminicola promotes CPS, KO, KS, and increases gibberellin content. Blocking of the gibberellin signal transduction also occurs, resulting in inhibition of gibberellin action. Abscisic acid accumulated to a relatively high level at the early developmental stage, and the S. graminicola then promoted the expression of abscisic acid degrading enzyme CYP707A, leading to the decrease of abscisic acid content.
Paper: Transcriptome Profiling Analysis Reveals Co-Regulation of Hormone Pathways in Foxtail Millet during Sclerospora graminicola Infection. Renjian Li, et al. Int J Mol Sci. 2020 Feb;21(4):1226. PMC7072888, F12
Pathway figure: Hypothetical model of dwarfing and “hedgehog panicle” formation
